MNXR105728: Y+LAT2 Utilized transport

Reaction: Na(+) [side 1] + L-isoleucine [side 2] + L-cysteine [side 1] = Na(+) [side 2] + L-isoleucine [side 1] + L-cysteine [side 2]
Mass and charge balanced. Transport between compartments.
Compounds:
- Na(+) (MNXM27; chebi:29101), Na, charge 1, SMILES [Na+]
- L-isoleucine (MNXM728337; chebi:58045), C6H13NO2, charge 0, SMILES CC[C@H](C)[C@H]([NH3+])C(=O)[O-]
- L-cysteine (MNXM738068; chebi:35235), C3H7NO2S, charge 0, SMILES [NH3+][C@@H](CS)C(=O)[O-]

The same reaction in each source database:
- BiGG r1806 (Y+LAT2 Utilized transport): L-Cysteine [cytosol] + Sodium [cytosol] + L-Isoleucine [extracellular] = L-Isoleucine [cytosol] + L-Cysteine [extracellular] + Sodium [extracellular]
- VMH r1806: Sodium [extracellular] + L-cysteine [extracellular] + L-isoleucine [cytosol] => Sodium [cytosol] + L-cysteine [cytosol] + L-isoleucine [extracellular]
